L-Threonylcarbamoyladenylate (cpd31250) in ModelSEED biochemistry

formula C15H19N6O11P, charge -2, mass 492.1006; SMILES C[C@@H](O)[C@H](NC(=O)OP(=O)([O-])OC[C@H]1O[C@@H](n2cnc3c(N)ncnc32)[C@H](O)[C@@H]1O)C(=O)[O-]; InChIKey GHLUPQUHEIJRCU-DWVDDHQFSA-L

Synonyms: (L-threonylcarbamoyl)adenylate; 5'-O-[({[(1S,2R)-1-carboxylato-2-hydroxypropyl]carbamoyl}oxy)phosphinato]adenosine; L-Threonylcarbamoyl-AMP; L-threonylcarbamoyl-AMP; TC-AMP

KEGG C20641; MetaCyc CPD-15435; ChEBI 73682

Formed in:
- ATP + L-Threonine + H2CO3 <=> H2O + PPi + L-Threonylcarbamoyladenylate (rxn40257, EC 2.7.7.87)
Consumed in:
- tRNA adenine + L-Threonylcarbamoyladenylate <=> AMP + H+ + N6-L-Threonylcarbamoyladenine in tRNA (rxn40394, EC 2.6.99.4)
- 16S-rRNA-adenine1408 + L-Threonylcarbamoyladenylate <=> AMP + H+ + N6-L-threonylcarbamoyladenine37-tRNAs (rxn46535, EC 2.3.1.234)
- L-Threonylcarbamoyladenylate + adenosine(37) in tRNA <=> AMP + H+ + N(6)-L-threonylcarbamoyladenosine(37) in tRNA (rxn50598)